Organism: Homo sapiens
Source: UniProt family, family

Members (3):
- SYNPO, SYNPO2, SYNPO2L

Category: Synaptopodin